Pathway figure: Changes in gene expression in flavonoid biosynthesis of the glu1-2 mutant
Paper: Transcriptional profiling of an Fd-GOGAT1/GLU1 mutant in Arabidopsis thaliana reveals a multiple stress response and extensive reprogramming of the transcriptome. Ralph Kissen, et al. BMC Genomics. 2010;11:190-190. PMC2858750, F14
Text mining of the figure suggests these Homo sapiens genes: GANAB

Caption: Changes in gene expression in flavonoid biosynthesis of the glu1-2 mutant. Simplified schematic representation of the flavonoid biosynthetic pathway and the genes showing different expression levels in glu1-2 leaves and root. Gene IDs indicated in blue are upregulated whereas those indicated in red are downregulated. Enzymes: (1) phenylalanineammonia lyase (PAL), (2) cinnamate 4-hydroxylase, (3) 4-coumarate-CoA ligase, (4) chalcone synthase, (5) chalcone isomerase, (6) flavanone 3-hydroxylase, (7) flavonoid 3'-hydroxylase, (8) flavonol synthase, (9) flavonol glycosyltransferase. The figure is based on []. The detailed data of the genes depicted in this figure are presented in Additional file .
